One subsystem of iDPM21RW: Model of Dolosigranulum pigrum 83VPs KB5 (BioModels MODEL2012220003), a genome-scale metabolic model of Dolosigranulum pigrum: 4 reactions and 2 genes.

- D-Ribulose 5-phosphate <=> D-Xylulose 5-phosphate in the cytosol. Ribulose 5-phosphate 3-epimerase (EC 5.1.3.1), encoded by WP_143333289.1. Rhea 13680, 13679; KEGG R01529; MetaNetX MNXR104083.
- H2O + 2 NAD+ + UDPglucose => 3 H+ + 2 NADH + UDP-D-glucuronate in the cytosol. UDPglucose 6-dehydrogenase (EC 1.1.1.22), encoded by WP_143333357.1. Rhea 23596, 23598; KEGG R00286; MetaNetX MNXR105063.
- D-Xylose <=> D-Xylulose in the cytosol. Xylose isomerase (EC 5.3.1.5), no gene assigned. Rhea 22819, 22816; KEGG R01432; MetaNetX MNXR105253.
- ATP + D-Xylulose => ADP + H+ + D-Xylulose 5-phosphate in the cytosol. Xylulokinase (EC 2.7.1.17), no gene assigned. Rhea 10966, 10967; KEGG R01639; MetaNetX MNXR105255.

Subsystem: Pentose and glucuronate interconversions - Dolosigranulum pigrum